MNXR97093: Diacylglycerol kinase (n-C14:1)

Reaction: ATP (MNXM3) + 1,2-Diacyl-sn-glycerol (ditetradec-7-enoyl, n-C14:1) (MNXM4940) = ADP (MNXM40333) + 1,2-ditetradec-7-enoyl-sn-glycerol 3-phosphate (MNXM90512)
Mass and charge balanced.
Compounds:
- ATP (MNXM3; chebi:30616), C10H12N5O13P3, charge -4, SMILES NC1=NC=NC2=C1N=CN2[C@@H]1O[C@H](COP(=O)([O-])OP(=O)([O-])OP(=O)([O-])[O-])[C@@H](O)[C@H]1O
- 1,2-Diacyl-sn-glycerol (ditetradec-7-enoyl, n-C14:1) (MNXM4940; biggM:12dgr141), C31H56O5, charge 0, SMILES CCCCCCC=CCCCCCC(=O)OCC(CO)OC(=O)CCCCCC=CCCCCCC
- ADP (MNXM40333; chebi:456216), C10H12N5O10P2, charge -3, SMILES NC1=NC=NC2=C1N=CN2[C@@H]1O[C@H](COP(=O)([O-])OP(=O)([O-])[O-])[C@@H](O)[C@H]1O
- 1,2-ditetradec-7-enoyl-sn-glycerol 3-phosphate (MNXM90512; biggM:pa141), C31H56O8P, charge -1, SMILES CCCCCCC=CCCCCCC(=O)OCC(COP(=O)([O-])O)OC(=O)CCCCCC=CCCCCCC
EC numbers: 2.7.1.107 (diacylglycerol kinase (ATP))

The same reaction in each source database:
- BiGG DAGK141 (Diacylglycerol kinase (n-C14:1)): ADP C10H12N5O10P2 + H+ + 1,2-ditetradec-7-enoyl-sn-glycerol 3-phosphate = 1,2-Diacyl-sn-glycerol (ditetradec-7-enoyl, n-C14:1) + ATP C10H12N5O13P3
- ModelSEED rxn08296 (diacylglycerol kinase (n-C14:1); DAGK141): ATP + 1,2-Diacyl-sn-glycerol ditetradec-7-enoyl = ADP + 1,2-ditetradec-7-enoyl-sn-glycerol 3-phosphate
